Pathway figure: GSK-3 regulates PD-1 and LAG3 expression for enhanced T-cell reactivity
Paper: Glycogen Synthase Kinase-3 (GSK-3) Regulation of Inhibitory Coreceptor Expression in T-cell Immunity. Mark E. Issa, et al. J Cell Immunol. ;3(5):336-342. PMC9187046, F1
Text mining of the figure suggests these Homo sapiens genes: CD4, CD28, LCK, CTNNB1, CD80, CD86, LAG3

Caption: T-cell activation is regulated by IRs PD-1, LAG-3 and CTLA-4. GSK-3 inactivation by GSK3 small molecule inhibitors (SMIs) or siRNA causes the upregulation of Tbet (Tbx21) transcription and expression, which in turn, represses the transcription and expression of PD-1 and LAG-3. Some inhibition is mediated via TCR-CD28 mediated activation of PI 3K, its activation of AKT (and ERKs) which phospho-inhibit GSK-3; however, the effects of this pathway are partial. The use of GSK-3 SMIs and siRNAs provides a much more potent bolus Inhibition of GSK-3 resulting in the potent generation of PD-1 and LAG-3 down-regulation. The downregulation of both IRs removes the inhibitory effect of the IRs on T-cell function, allowing for more potent reactivity against tumor antigens in cancer immunotherapy. At the same time, it is possible that PD-1 and CTLA-4 themselves can also affect the activation status of GSK-3. PD-1 and CTLA-4 inhibit AKT activation via different mechanisms resulting in enhanced GSK-3 inhibitory functions. Blockade of PD-1 and CTLA-4 with antibodies might block function and sequester the receptors away from CD28 resulting in enhanced AKT, reduced GSK-3 and reduced PD-1 and LAG3 expression. Lastly, the Inhibition of GSK-3 liberates β-catenin from proteasomal degradation and allows it to translocate to the nucleus to upregulate progenitor transcription factor, TCF-1. TCF-1 regulates T-cell exhaustion and progenitor pool. This figure was created by biorender.com [].
